Pathway figure: The role of the apicoplast in production of isoprenoid precursors, IPP and DMAPP, which are exported into the cytoplasm and used to synthesize small molecule isoprenoids and prenylated proteins
Paper: Exploring Drug Targets in Isoprenoid Biosynthetic Pathway for Plasmodium falciparum. Tabish Qidwai, et al. Biochem Res Int. 2014;2014:657189. PMC4017727, Figure 1

Caption: The role of the apicoplast in production of isoprenoid precursors, IPP and DMAPP, which are exported into the cytoplasm and used to synthesize small molecule isoprenoids and prenylated proteins. P. falciparum is unable to synthesize isoprenoid precursors either due to inhibition of the biosynthetic pathway by fosmidomycin or loss of the apicoplast following doxycycline inhibition which can be chemically rescued by addition of exogenous IPP. The exogenous IPP enters the host cell through unknown membrane transporters and fulfills the missing biosynthetic function [].
